(9E,11E)-octadecadienoate + H2O = 10-hydroxy-(11E)-octadecenoate
Rhea reaction RHEA:75763

Participants:
- (9E,11E)-octadecadienoate: CHEBI:194440; formula C18H31O2, charge -1; SMILES CCCCCC/C=C/C=C/CCCCCCCC(=O)[O-]
- H2O [water]: CHEBI:15377; formula H2O, charge 0; SMILES O
- 10-hydroxy-(11E)-octadecenoate [10-HOME(11E)(1−)]: CHEBI:194439; formula C18H33O3, charge -1; SMILES CCCCCC/C=C/C(O)CCCCCCCCC(=O)[O-]
Reaction SMILES (left to right): CCCCCC/C=C/C=C/CCCCCCCC(=O)[O-].[H]O[H]>>CCCCCC/C=C/C(O)CCCCCCCCC(=O)[O-]
Status: approved, chemically balanced.

Enzymes curated in Swiss-Prot (1 proteins, 1 organisms):
- Lactiplantibacillus plantarum (Lactobacillus plantarum): cla-hy, Linoleate hydratase (G9MAP1; physiological direction right-to-left; experimental; PMID:24127592)

Literature: PMID:24127592
